Equation: ATP + H2O = ADP + phosphate + H(+)
Participants:
- ATP [ATP(4−)]: CHEBI:30616; formula C10H12N5O13P3, charge -4; SMILES Nc1ncnc2c1ncn2[C@@H]1O[C@H](COP(=O)([O-])OP(=O)([O-])OP(=O)([O-])[O-])[C@@H](O)[C@H]1O
- H2O [water]: CHEBI:15377; formula H2O, charge 0; SMILES O
- ADP [ADP(3−)]: CHEBI:456216; formula C10H12N5O10P2, charge -3; SMILES Nc1ncnc2c1ncn2[C@@H]1O[C@H](COP(=O)([O-])OP(=O)([O-])[O-])[C@@H](O)[C@H]1O
- phosphate [hydrogenphosphate]: CHEBI:43474; formula HO4P, charge -2; SMILES O=P([O-])([O-])O
- H(+) [hydron]: CHEBI:15378; formula H, charge 1; SMILES [H+]
Reaction SMILES (left to right): NC1=NC=NC2=C1N=CN2[C@@H]1O[C@H](COP(=O)([O-])OP(=O)([O-])OP(=O)([O-])[O-])[C@@H](O)[C@H]1O.[H]O[H]>>NC1=NC=NC2=C1N=CN2[C@@H]1O[C@H](COP(=O)([O-])OP(=O)([O-])[O-])[C@@H](O)[C@H]1O.O=P([O-])([O-])O.[H+]
Status: approved, chemically balanced.
Specific form of: a ribonucleoside 5'-triphosphate + H2O = a ribonucleoside 5'-diphosphate + phosphate + H(+) (RHEA:23680)

Enzymes curated in Swiss-Prot (4896 proteins, 1574 organisms):
- Acetivibrio thermocellus (strain ATCC 27405 / DSM 1237 / JCM 9322 / NBRC 103400 / NCIMB 10682 / NRRL B-4536 / VPI 7372) (Clostridium thermocellum): ruvB (A3DBU4; by sequence model); addA (A3DH19; by sequence model); Cthe_2577 (A3DIJ8; experimental; PMID:17303560)
- Agrobacterium fabrum (strain C58 / ATCC 33970) (Agrobacterium tumefaciens (strain C58)): virB11 (P07169; physiological direction left-to-right; by similarity); virB4 (P17794; physiological direction left-to-right; experimental; PMID:8152380); virD4 (P18594; physiological direction left-to-right; by similarity); ruvB (Q8U9K6; by sequence model)
- Agrobacterium tumefaciens: virD4 (P09817; physiological direction left-to-right; by similarity); virB11 (P0A3F8; physiological direction left-to-right; experimental; PMID:2532360); virB4 (P0A3W0; physiological direction left-to-right; by similarity)
- Arabidopsis thaliana (Mouse-ear cress): JHS1 (A0A1P8ASY1; by similarity); GET3B (A1L4Y1; physiological direction left-to-right; by similarity); At1g30680 (B5X582; curator inference; PMID:23452619); ISE2 (B9DFG3); SRS2 (D1KF50); RTEL1 (F4HQE2; curator inference); At1g48650 (F4HYJ7; curator inference); At1g58060 (F4I9Q5; curator inference); NIH (F4IDQ6; curator inference); RID1 (F4IE66); MCM9 (F4IFF3; by similarity); At2g46620 (F4IJ77; by similarity); MEE29 (F4IJV4); At2g35920 (F4ILR7; curator inference); At2g01130 (F4IM84; curator inference); RECG1 (F4INA9; by similarity); HVT1 (F4INY4; curator inference); At2g18190 (F4IQG2; by similarity); At3g28570 (F4J0B7; by similarity); At3g28600 (F4J0C0; by similarity); CHR12 (F4J9M5); SKI2 (F4JAA5; curator inference); FIGL1 (F4JEX5; by similarity); At4g16680 (F4JMJ3); At4g30250 (F4JPK8; by similarity); At4g18465 (F4JRJ6); CHR23 (F4K128); CUV (F4K2E9); MCM6 (F4KAB8); At5g39840 (F4KFV7; by similarity); At5g40000 (F4KFX5; by similarity); At5g10370 (F4KGU4); At5g17750 (F4KID5; by similarity); FANCM (I3XHK1; curator inference); At2g47680 (O22243); At2g47250 (O22899); RH24 (O22907); BRR2B (O48534; curator inference); RH29 (O49289); MCM5 (O80786); RH33 (O80792); At4g01020 (P0CE10); ACT1 (P0CJ46; by similarity); ACT3 (P0CJ47; by similarity); EIF4A1 (P41376; by similarity); TIF4A-2 (P41377); CLPD (P42762; experimental; PMID:21737456); MCM7 (P43299); ACT7 (P53492; by similarity); ACT4 (P53494; by similarity); ACT11 (P53496; by similarity); ACT12 (P53497; by similarity); RH21 (P93008); MCM4 (Q0WVF5); RECQL5 (Q0WVW7; by similarity); At3g50940 (Q147F9; by similarity); XPB1 (Q38861; by similarity); At3g26560 (Q38953); RH7 (Q39189); RH58 (Q3E9C3); RH41 (Q3EBD3); RH39 (Q56X76); RH15 (Q56XG6; physiological direction left-to-right; experimental; PMID:23555998); MER3 (Q5D892; by similarity); GET3C (Q5XF80; physiological direction left-to-right; by similarity); GET3D (Q6DYE4; physiological direction left-to-right; experimental; PMID:37100288); BRM (Q6EVK6; curator inference); RH1 (Q7FGZ2); PIE1 (Q7X9V2); RH17 (Q7XJN0); RH57 (Q84TG1); RH37 (Q84W89); RH50 (Q8GUG7); At2g18193 (Q8GW96; by similarity); RH49 (Q8GXD6); RH10 (Q8GY84; by similarity); RH42 (Q8H0U8); RH14 (Q8H136; physiological direction left-to-right; experimental; PMID:9592148); RH3 (Q8L7S8; by similarity); RECQL4A (Q8L840; by similarity); RH11 (Q8LA13); RH8 (Q8RXK6); INO80 (Q8RXS6; by similarity); PEX6 (Q8RY16; physiological direction left-to-right; by similarity); At4g25835 (Q8RY66; by similarity); ESP3 (Q8VY00); HSR4 (Q8VZG2; by similarity); RH47 (Q8W4E1); XPD (Q8W4M7; by similarity); RH30 (Q8W4R3); At1g27900 (Q93Y16); RH13 (Q93Y39); RH38 (Q93ZG7); RH22 (Q944S1); GET3A (Q949M9; physiological direction left-to-right; by similarity); EIF4A3 (Q94A52; curator inference); RH6 (Q94BV4); RH25 (Q94C75); ACT2 (Q96292; by similarity); ACT8 (Q96293; by similarity); RH5 (Q9C551); At1g58050 (Q9C6G0; curator inference); RH20 (Q9C718); FAS4 (Q9C813); RH34 (Q9C8J1); RH48 (Q9C8S9); TIF4A-3 (Q9CAI7); RH31 (Q9FFQ1); RH32 (Q9FFT9); AAK6 (Q9FJI1; by sequence model); UPF1 (Q9FJR0; by similarity); At5g57480 (Q9FKM3; by similarity); MCM3 (Q9FL33); RH18 (Q9FLB0); AATP1 (Q9FLD5; experimental; PMID:21359673); RIN1 (Q9FMR9); At5g17760 (Q9FN75; by similarity); At5g17740 (Q9FN77; by similarity); At5g17730 (Q9FN78; by similarity); RH26 (Q9FNM7); PEX1 (Q9FNP1; physiological direction left-to-right; by similarity); BRR2C (Q9FNQ1; curator inference); KU70 (Q9FQ08); KU80 (Q9FQ09); RECQSIM (Q9FT69; curator inference); RECQL4B (Q9FT70; by similarity); RECQL3 (Q9FT72; curator inference; PMID:19755539); RECQL2 (Q9FT73; physiological direction left-to-right; curator inference; PMID:18419780); RECQL1 (Q9FT74); XPB2 (Q9FUG4; by similarity); RH55 (Q9FVV4); RH44 (Q9FZ92); RH56 (Q9LFN6); At3g28540 (Q9LH82; by similarity); At3g28520 (Q9LH83; by similarity); At3g28510 (Q9LH84; by similarity); RH51 (Q9LIH9); At3g28610 (Q9LJJ5; by similarity); At3g28580 (Q9LJJ7; by similarity); At1g43910 (Q9LP11; by similarity); MCM2 (Q9LPD9); PDR2 (Q9LT02); RH35 (Q9LU46); RH53 (Q9LUW5); RH9 (Q9LUW6); RH46 (Q9LYJ9); At3g62310 (Q9LZQ9); NSF (Q9M0Y8); RH12 (Q9M2E0); RH52 (Q9M2F9); RH36 (Q9SA27); RH27 (Q9SB89); MCM8 (Q9SF37; by similarity); RH45 (Q9SF41); TTM3 (Q9SIY3; experimental; PMID:24004165); RAD50 (Q9SL02; by similarity); SUV3 (Q9SMX1; experimental; PMID:10570936); RH40 (Q9SQV1); RH16 (Q9SW44); CLPC2 (Q9SXJ7; experimental; PMID:21737456); BRR2A (Q9SYP1; curator inference); RH43 (Q9SZB4); DDM1 (Q9XFH4; experimental; PMID:12403775); MTR4 (Q9XIF2; curator inference); SKD1 (Q9ZNT0; experimental; PMID:17468262, PMID:20663085, PMID:24385429); RH28 (Q9ZRZ8); HEN2 (Q9ZVW2)
- Archaeoglobus fulgidus (strain ATCC 49558 / DSM 4304 / JCM 9628 / NBRC 100126 / VC-16): AF_2001 (O28278; by sequence model); pan (O28303; physiological direction left-to-right; by sequence model); rgy (O29238; by sequence model); xpb (O29889; experimental; PMID:16600867); hel308 (P0DMI1; experimental; PMID:17558417)
- Bacillus phage phi29 (Bacteriophage phi-29): 16 (P11014; experimental; PMID:23706809)
- Bacillus subtilis (strain 168): ylaK (O07635; by similarity); yjcD (O31626); ruvB (O32055; by sequence model); recD2 (O34481; experimental; PMID:35234892); pcrA (O34580); yjoB (O34703; experimental; PMID:14757246, PMID:36191235); recQ (O34748; experimental; PMID:25246477); yfmL (O34750); recG (O34942; experimental; PMID:34073022); dnaA (P05648; experimental; PMID:22286949, PMID:23909787); dnaI (P06567; physiological direction left-to-right; experimental; PMID:17003052); addA (P23478; experimental; PMID:21071401); spoIVA (P35149; experimental; PMID:18691972, PMID:23267091); dnaC (P37469; experimental; PMID:12718886); mfd (P37474; by sequence model); soj (P37522; by similarity); dbpA (P42305; experimental; PMID:10481020, PMID:19474341); recS (P50729); mrfA (P50830; experimental; PMID:33300032); ypvA (P50831; by similarity); cshB (P54475; by sequence model); priA (P94461; experimental; PMID:10572298, PMID:11917020, PMID:17853894); cshA (P96614; by sequence model); rho (Q03222; experimental; PMID:40808302, PMID:6445263)
- Bacteroides fragilis (strain ATCC 25285 / DSM 2151 / CCUG 4856 / JCM 11019 / LMG 10263 / NCTC 9343 / Onslow / VPI 2553 / EN-2): rho (Q5LAX6; experimental; PMID:34023400); ruvB (Q5LIX0; by sequence model)
- Barley stripe mosaic virus (BSMV): (P04867; experimental; PMID:12069530, PMID:8995680); (P17595)
- Bdellovibrio bacteriovorus (strain ATCC 15356 / DSM 50701 / NCIMB 9529 / HD100): ruvB (P61529; by sequence model); pif1 (Q6MHJ5; experimental; PMID:23657261)
- Bluetongue virus 10 (isolate USA) (BTV 10): Segment-9 (Q98829; experimental; PMID:9311795)
- Bombyx mori (Silk moth): CHD1 (A9X4T1; by similarity); VPS4 (D0FH76; experimental; PMID:23053938); (P04829; by similarity); (P07836; by similarity); (P07837; by similarity); A4 (P84183; by similarity); TDRD12 (Q1XG89)
- Borreliella burgdorferi (strain ATCC 35210 / DSM 4680 / CIP 102532 / B31) (Borrelia burgdorferi): recG (O51528; by similarity); mfd (O51568; by sequence model); recB (O51578; by sequence model); hrpA (O51767; experimental; PMID:24367266); rho (P33561; by sequence model); ruvB (P70828; by sequence model); priA (Q45032; by sequence model)
- Bovine papillomavirus type 1: E1 (P03116; experimental; PMID:34545080, PMID:8380645)
- Caenorhabditis elegans: laf-1 (D0PV95; experimental; PMID:27546789); znfx-1 (E9P860; curator inference; PMID:29775580); smrd-1 (G5EDG2; physiological direction left-to-right; by similarity); helq-1 (H2KY86; by similarity); glh-3 (O01836); figl-1 (O16299; experimental; PMID:15581640); ruvb-1 (O17607; by similarity); him-6 (O18017; by similarity); rad-50 (O44199; by similarity); lonp-1 (O44952; physiological direction left-to-right; by similarity); mog-4 (O45244); smg-2 (O76512; by similarity); glh-4 (O76743); act-1 (P0DM41; by similarity); act-3 (P0DM42; by similarity); act-2 (P10984; by similarity); act-4 (P10986; by similarity); hsp-4 (P20163; by similarity); inf-1 (P27639); rha-2 (P34305); mog-1 (P34498); T26G10.1 (P34580); ZK512.2 (P34640); mcm-6 (P34647; physiological direction left-to-right; by similarity); ZK686.2 (P34668); glh-1 (P34689); cdc-48.1 (P54811; experimental; PMID:18782221, PMID:18854144, PMID:21454554); cdc-48.2 (P54812; experimental; PMID:18782221); catp-8 (P90747); rde-12 (P90897; by similarity); E02H1.6 (Q09527; by sequence model); mog-5 (Q09530); C08F8.2 (Q17828; by similarity); hel-1 (Q18212); wrn-1 (Q19546); ddx-15 (Q20875; by similarity); cdc-48.3 (Q21222; experimental; PMID:18854144); catp-5 (Q21286); chl-1 (Q21489; by similarity); mcm-5 (Q21902; physiological direction left-to-right; by similarity); rha-1 (Q22307; by similarity); chd-3 (Q22516; by similarity); morc-1 (Q23243; by similarity); catp-6 (Q27533); smrc-1 (Q8MNV7; physiological direction left-to-right; by similarity); rtel-1 (Q93575; by sequence model); nsf-1 (Q94392); mcm-4 (Q95XQ8; physiological direction left-to-right; by similarity); cgh-1 (Q95YF3); glh-2 (Q966L9); ddx-35 (Q9BKQ8); ruvb-2 (Q9GZH2; by similarity); K02F3.12 (Q9TXJ8; by similarity); snrp-200 (Q9U2G0; by similarity); xnp-1 (Q9U7E0; by similarity)
- Caldanaerobacter subterraneus subsp. tengcongensis (strain DSM 15242 / JCM 11007 / NBRC 100824 / MB4) (Thermoanaerobacter tengcongensis): rgy (Q8R979; experimental; PMID:21318561); ruvB (Q8RAN2; by sequence model); addA (Q8RCZ0; by sequence model)
- Campylobacter jejuni subsp. jejuni serotype O:2 (strain ATCC 700819 / NCTC 11168): pif1 (Q0P9V4; experimental; PMID:23657261); ruvB (Q9PMT7; by sequence model)
- Canis lupus familiaris (Dog) (Canis familiaris): ACTB (O18840; by similarity); HSP90B1 (P41148; physiological direction left-to-right; experimental; PMID:17936703); HSPA9 (P99502; physiological direction left-to-right; by similarity); CFTR (Q5U820; physiological direction left-to-right; by similarity); DDX39B (Q5WR10; by similarity); RAD51 (Q8MKI8; physiological direction left-to-right; by similarity)
- Chikungunya virus (strain S27-African prototype) (CHIKV): (Q8JUX6; experimental; PMID:21811589, PMID:24407286)
- Cricetulus griseus (Chinese hamster) (Cricetulus barabensis griseus): PEX6 (A0A061IR73; physiological direction left-to-right; by similarity); PEX1 (G3GXG9; physiological direction left-to-right; by similarity); HSPA5 (G3I8R9; experimental; PMID:29198525, PMID:30710085); HSPA9 (O35501; physiological direction left-to-right; by similarity); TCP1 (P18279; by similarity); NSF (P18708); HSPA8 (P19378; by similarity); HSP90AA1 (P46633; by similarity); ACTB (P48975; by similarity); RAD51 (P70099; physiological direction left-to-right; by similarity); ERCC2 (Q60452; curator inference)
- Cryptococcus deneoformans (strain JEC21 / ATCC MYA-565) (Cryptococcus neoformans var. neoformans serotype D): INO80 (P0CO16; by similarity); SWR1 (P0CO18; by similarity); KU70 (P0CO50); RAD5 (P0CQ66; physiological direction left-to-right; by similarity); TIF1 (P0CQ70); FAL1 (P0CQ72); DED1 (P0CQ74); DBP2 (P0CQ76); DBP3 (P0CQ78); DHH1 (P0CQ80); DBP4 (P0CQ82); HAS1 (P0CQ84); DBP5 (P0CQ86); PRP28 (P0CQ88); MAK5 (P0CQ90); DRS1 (P0CQ92); DBP7 (P0CQ94); SUB2 (P0CQ96); PRP5 (P0CQ98); RRP3 (P0CR00; by similarity); DBP8 (P0CR02); ROK1 (P0CR04); DBP10 (P0CR06); SPB4 (P0CR08; by similarity); DBP9 (P0CR10); MRH4 (P0CR12); RVB1 (P0CR26); RVB2 (P0CR28); TEF3 (Q5KIM6; experimental; PMID:11244063)
- Danio rerio (Zebrafish) (Brachydanio rerio): rnf213b (A0A0R4I9Y1; physiological direction left-to-right; by similarity); rnf213a (A0A0R4IBK5; physiological direction left-to-right; by similarity); ercc6l (A2BGR3; by similarity); supv3l1 (A4IG62); smarcad1a (B0R061; physiological direction left-to-right; by similarity); chd8 (B0R0I6; by sequence model); smarcal1 (B2ZFP3; physiological direction left-to-right; by similarity); tdrd9 (B8A4F4; by similarity); smarcad1b (E7F1C4; physiological direction left-to-right; by similarity); ascc3 (E7F8F4; by similarity); fignl2 (E9QEA3; by similarity); rad54l (F1Q8K0; physiological direction left-to-right; by similarity); mcm9 (F1QDI9; by similarity); ddx11 (F1R345; by similarity); upf1 (F1RCY6; by similarity); ddx20 (P0C218; physiological direction left-to-right; by similarity); rtel1 (P0C928; by sequence model); ruvbl2 (P83571; physiological direction left-to-right; experimental; PMID:12464178); cftr (Q1LX78; physiological direction left-to-right; by similarity); rhot2 (Q32LU1; physiological direction left-to-right; by similarity); ddx46 (Q4TVV3); ddx51 (Q6DRI7); get3 (Q6IQE5; by similarity); rhot1a (Q6NVC5; physiological direction left-to-right; by similarity); helz (Q6NYU2; physiological direction left-to-right; by similarity); chd1l (Q7ZU90; physiological direction left-to-right; by similarity); vcp (Q7ZU99; by similarity); bcs1l (Q7ZV60; physiological direction left-to-right; by similarity); pif1 (Q7ZV90; by sequence model); eif4a3 (Q7ZVA6; by similarity); actbb (Q7ZVF9; by similarity); actba (Q7ZVI7; by similarity); ercc3 (Q7ZVV1; by similarity); ruvbl1 (Q8AWW7; physiological direction left-to-right; by similarity); ddx55 (Q8JHJ2; by similarity)
- Deinococcus radiodurans (strain ATCC 13939 / DSM 20539 / JCM 16871 / CCUG 27074 / LMG 4051 / NBRC 15346 / NCIMB 9279 / VKM B-1422 / R1): rho (P52153; by sequence model); recD2 (Q9RT63; experimental; PMID:15466873, PMID:18668125, PMID:19490894); ruvB (Q9X719; by sequence model)
- Dengue virus type 2 (strain Thailand/NGS-C/1944) (DENV-2): (P14340; experimental; PMID:15917225)
- Drosophila melanogaster (Fruit fly): pea (A1Z9L3; by similarity); Chd3 (O16102; experimental; PMID:18250149); kz (O46072); Dbp80 (O61305; by similarity); okr (O76460; physiological direction left-to-right; by similarity); Mi-2 (O97159; experimental; PMID:18250149); Act42A (P02572; by similarity); Act79B (P02574; by similarity); vas (P09052; experimental; PMID:8026330); Act87E (P10981; by similarity); Act5C (P10987; by similarity); Rm62 (P19109; by similarity); ncd (P20480; experimental; PMID:27452403); me31B (P23128); mle (P24785; physiological direction left-to-right; experimental; PMID:26545078, PMID:9184214); brm (P25439; curator inference); Dbp73D (P26802); Hsc70-3 (P29844; by similarity); comt (P46461); Mcm2 (P49735; physiological direction left-to-right; by similarity); Act57B (P53501; by similarity); Nsf2 (P54351); Act88F (P83967; by similarity); eIF4A (Q02748); hay (Q02870; by similarity); Dbp45A (Q07886); Irbp (Q23976); dpa (Q26454); Hel25E (Q27268); Ak6 (Q7JYV7; by sequence model); Dhx15 (Q7K3M5; by similarity); TER94 (Q7KN62); Chd1 (Q7KU24; experimental; PMID:15643425); CG8611 (Q86B47); XNP (Q9GQN5; by similarity); abs (Q9V3C0); Gem3 (Q9V3C4; physiological direction left-to-right; by similarity); rept (Q9V3K3; by similarity); Mcm6 (Q9V461; physiological direction left-to-right; by similarity); pit (Q9VD51); Fancm (Q9VDA0; experimental; PMID:27466228); Ino80 (Q9VDY1; by similarity); spn-E (Q9VF26); rec (Q9VF30; by similarity); Blm (Q9VGI8; by similarity); Mcm5 (Q9VGW6; physiological direction left-to-right; by similarity); pont (Q9VH07; by similarity); bel (Q9VHP0); CG7483 (Q9VHS8; curator inference; PMID:22961380); CG9630 (Q9VHU1); pths (Q9VIF6); ath (Q9VL25); SoYb (Q9VL52); Etl1 (Q9VL72; physiological direction left-to-right; by similarity); mtDNA-helicase (Q9VL76; experimental; PMID:34950192); Suv3 (Q9VN03; by similarity); BoYb (Q9VNP5); Ddx1 (Q9VNV3; physiological direction left-to-right; by similarity); Fign (Q9VQN8; by similarity); mus301 (Q9VSE2; by similarity); Brr2 (Q9VUV9; by similarity); ais (Q9VVK8); Upf1 (Q9VYS3; by similarity); rad50 (Q9W252; by similarity); CG14443 (Q9W3Y5); Rtel1 (Q9W484; by sequence model); Mcm7 (Q9XYU0; physiological direction left-to-right; by similarity); Mcm3 (Q9XYU1; physiological direction left-to-right; by similarity)
- Ectropis obliqua picorna-like virus (EoPV): (Q6UP17; experimental; PMID:23449794)
- Enterobacteria phage T4 (Bacteriophage T4): uvsW (P0DXF1; experimental; PMID:17092935, PMID:9233823); dda (P32270; experimental; PMID:1328208)
- Equine arteritis virus (strain Bucyrus) (EAV): rep (P19811; experimental; PMID:24369429)
- Escherichia coli: trwK (O50330; physiological direction left-to-right; experimental; PMID:23035111); trwD (O50338; physiological direction left-to-right; experimental; PMID:11872717, PMID:26915347, PMID:9325277); traI (P22706; by similarity); trwB (Q04230; physiological direction left-to-right; experimental; PMID:15919815, PMID:17599913, PMID:20375020); traI (Q6TDU5; experimental; PMID:14506243)
- Escherichia coli (strain K12): dnaA (P03004; experimental; PMID:15878847, PMID:3036372); uvrD (P03018; experimental; PMID:6319401, PMID:8419285); recD (P04993; experimental; PMID:12815437, PMID:12815438); recB (P08394; experimental; PMID:12815437, PMID:12815438); rep (P09980; experimental; PMID:1658335, PMID:221901); ruvB (P0A812; physiological direction right-to-left; experimental; PMID:8433990); yqgF (P0A8I1; physiological direction left-to-right; experimental; PMID:40398672); rhlB (P0A8J8; experimental; PMID:8610017, PMID:9732274); deaD (P0A9P6; experimental; PMID:15196029, PMID:17259309); ettA (P0A9W3; experimental; PMID:24389465); dnaB (P0ACB0; experimental; PMID:7532169); dnaC (P0AEF0; physiological direction left-to-right; experimental; PMID:30797687); rho (P0AG30; experimental; PMID:138681, PMID:1716628, PMID:2461932, PMID:25999346, PMID:40808302); traI (P14565; experimental; PMID:133022, PMID:2830275); helD (P15038; experimental; PMID:2822720); recQ (P15043; physiological direction left-to-right; experimental; PMID:12771204, PMID:2164680, PMID:22722926, PMID:23657261); priA (P17888; experimental; PMID:10572298, PMID:1313026, PMID:2833507, PMID:34423481, PMID:8440719, PMID:2825188); srmB (P21507; experimental; PMID:15196029); dbpA (P21693; experimental; PMID:11574482, PMID:15910005, PMID:18237742, PMID:20160110); recG (P24230; experimental; PMID:10871364, PMID:7957087, PMID:8127666, PMID:8428576); rhlE (P25888; experimental; PMID:15196029); dinG (P27296; experimental; PMID:12748189, PMID:30520735); lhr (P30015; experimental; PMID:33744958); mfd (P30958; experimental; PMID:8465200); ravA (P31473; experimental; PMID:16301313, PMID:27979649, PMID:31992852, PMID:37660904); radD (P33919; experimental; PMID:27519413, PMID:36614183, PMID:25425430, PMID:25484163); hrpB (P37024); hrpA (P43329); uup (P43672; experimental; PMID:16407313); yoaA (P76257; experimental; PMID:36509145)
- Escherichia phage Mu (Bacteriophage Mu): B (P03763; experimental; PMID:23776210)
- Escherichia phage T7 (Bacteriophage T7): 4 (P03692; experimental; PMID:2829184)
- Escherichia phage lambda (Bacteriophage lambda): Nu1 (P03707; experimental; PMID:2965248, PMID:8611586)
- Gallus gallus (Chicken): FANCM (A0A1D5PRR9; by similarity); CHD1 (B6ZLK2; by similarity); FBH1 (F1ND48; by similarity); PMS2 (F1NQJ3; physiological direction left-to-right; by similarity); ascc3 (F1NTD6; by similarity); MCM8 (I0IUP3; by similarity); MCM9 (I0IUP4; by similarity); RAD54L (O12944; physiological direction left-to-right; by similarity); XRCC6 (O93257; physiological direction left-to-right; by similarity); ENTPD8 (O93295; physiological direction left-to-right; experimental; PMID:11985621, PMID:16101300); ACTA2 (P08023; by similarity); HSP90B1 (P08110; physiological direction left-to-right; by similarity); RAD51A (P37383; physiological direction left-to-right; by similarity); (P53478; by similarity); ACTB (P60706; by similarity); ACTG2 (P63270; by similarity); ACTC1 (P68034; by similarity); ACTA1 (P68139; by similarity); ENTPD2 (P79784; physiological direction left-to-right; by similarity); MYO5A (Q02440; physiological direction left-to-right; by similarity); CHD7 (Q06A37; by similarity); BRIP1 (Q3YK19; by similarity); DDX42 (Q5F485; by similarity); DDX39B (Q5ZHZ0); DHX30 (Q5ZI74; by similarity); TWNK (Q5ZIW1; by similarity); CCT6 (Q5ZJ54; by similarity); DDX10 (Q5ZJF6); CCT7 (Q5ZJK8; by similarity); SUPV3L1 (Q5ZJT0); ATP13A4 (Q5ZKB7); DDX6 (Q5ZKB9; by similarity); DNA2 (Q5ZKG3; by similarity); ERCC3 (Q5ZKK7; by similarity); DDX55 (Q5ZLN8; by similarity); EIF4A3 (Q5ZM36; by similarity); RHOT1 (Q5ZM73; physiological direction left-to-right; by similarity); RHOT2 (Q5ZM83; physiological direction left-to-right; by similarity); HSPA9 (Q5ZM98; physiological direction left-to-right; by similarity); MCM3 (Q5ZMN2; physiological direction left-to-right; by similarity); ACTG1 (Q5ZMQ2; by similarity); CCT8 (Q6EE31; by similarity); EIF4A2 (Q8JFP1); HSPA5 (Q90593; by similarity); DDX1 (Q90WU3; physiological direction left-to-right; by similarity); ALPL (Q92058; physiological direction left-to-right; by similarity); RAD54B (Q9DG67; physiological direction left-to-right; by similarity); BLM (Q9I920; experimental; PMID:28228481)
- Geobacillus stearothermophilus (Bacillus stearothermophilus): pcrA (P56255; experimental; PMID:10388562, PMID:10454638, PMID:9592155); dnaB (Q9X4C9; experimental; PMID:10625492, PMID:12235389)
- Gloeothece citriformis (strain PCC 7424) (Cyanothece sp. (strain PCC 7424)): ruvB (B7K9M6; by sequence model); mcdA (B7KMS4; experimental; PMID:31106331)
- Haloferax volcanii (strain ATCC 29605 / DSM 3757 / JCM 8879 / NBRC 14742 / NCIMB 2012 / VKM B-1768 / DS2) (Halobacterium volcanii): pan1 (D4GUJ7; physiological direction left-to-right; experimental; PMID:24343376); rio1 (D4GYY1; by similarity); pan2 (Q5UT56; physiological direction left-to-right; by sequence model)
- Helicobacter pylori (strain ATCC 700392 / 26695) (Campylobacter pylori): rhpA (O25029); priA (O25149; by sequence model); ruvB (O25699; by sequence model); HP_1079 (O25711; experimental; PMID:23825549); dnaB (O25916; experimental; PMID:14627816, PMID:22405014, PMID:23585534); recG (O26051; by similarity); mfd (O26066; by sequence model); rho (P56466; by sequence model)
- Hepatitis C virus genotype 1a (isolate H77) (HCV): (P27958; experimental; PMID:15269774, PMID:16397502, PMID:25551442)
- Hepatitis C virus genotype 1b (isolate Con1) (HCV): (Q9WMX2; experimental; PMID:27226535)
- Hepatitis C virus genotype 1b (isolate Japanese) (HCV): (P26662; experimental; PMID:20398661)
- Hepatitis C virus genotype 2a (isolate JFH-1) (HCV): (Q99IB8; experimental; PMID:29070684, PMID:30281972)
- Hepatitis GB virus B (GBV-B) (GB virus B): (Q69422; experimental; PMID:10497107)
- Homo sapiens (Human): HFM1 (A2PYH4; by similarity); SMCHD1 (A6NHR9; experimental; PMID:29748383); FIGNL2 (A6NMB9; by similarity); DDX39A (O00148); DDX3X (O00571; experimental; PMID:15507209, PMID:17357160, PMID:21589879, PMID:31300642, PMID:31575075); CHD1 (O14646; by similarity); CHD2 (O14647; by similarity); TOR1A (O14656; experimental; PMID:23569223); TOR1B (O14657; experimental; PMID:23569223, PMID:24275647); DDX3Y (O15523); DHX15 (O43143; experimental; PMID:19432882, PMID:32179686); GET3 (O43681; experimental; PMID:9712828); PEX1 (O43933; physiological direction left-to-right; experimental; PMID:16854980); DHX16 (O60231); SMARCA5 (O60264; physiological direction left-to-right; experimental; PMID:12972596); KIF5C (O60282; by similarity); AQR (O60306; experimental; PMID:25599396); VPS4B (O75351; physiological direction left-to-right; experimental; PMID:18687924); ENTPD3 (O75355; physiological direction left-to-right; experimental; PMID:10231536, PMID:11300774, PMID:15966724, PMID:9675246); POLQ (O75417; experimental; PMID:14576298, PMID:25642963, PMID:31562312); SNRNP200 (O75643; experimental; PMID:23045696, PMID:35241646); CLPX (O76031; physiological direction left-to-right; experimental; PMID:22710082, PMID:28874591); RECQL4 (O94761); RECQL5 (O94762; experimental; PMID:22013166, PMID:28100692); RIGI (O95786; physiological direction left-to-right; experimental; PMID:19211564); ALPL (P05186; physiological direction left-to-right; by similarity); HSP90AA1 (P07900; experimental; PMID:12526792); HSPA5 (P11021; experimental; PMID:26655470); HSPA8 (P11142; experimental; PMID:12526792); XRCC6 (P12956; physiological direction left-to-right; experimental; PMID:7957065); XRCC5 (P13010; physiological direction left-to-right; experimental; PMID:7957065); CFTR (P13569; physiological direction left-to-right; experimental; PMID:11524016, PMID:15284228, PMID:26627831, PMID:8910473); HSP90B1 (P14625; physiological direction left-to-right; by similarity); DDX5 (P17844); TCP1 (P17987; curator inference; PMID:35449234, PMID:36493755, PMID:37193829); ERCC2 (P18074; experimental; PMID:8413672, PMID:9771713); ERCC3 (P19447; experimental; PMID:17466626, PMID:8663148, PMID:8465201); MCM3 (P25205; physiological direction left-to-right; experimental; PMID:32453425); DDX6 (P26196; curator inference; PMID:27342281); SMARCA1 (P28370; physiological direction left-to-right; experimental; PMID:14609955, PMID:15310751, PMID:15640247, PMID:28801535, PMID:39413208); MCM4 (P33991; physiological direction left-to-right; experimental; PMID:25661590); MCM5 (P33992; physiological direction left-to-right; curator inference; PMID:32453425); MCM7 (P33993; physiological direction left-to-right; experimental; PMID:25661590); LONP1 (P36776; physiological direction left-to-right; experimental; PMID:33431889); HSPA9 (P38646; physiological direction left-to-right; experimental; PMID:18632665, PMID:25615450, PMID:30933555, PMID:31177526); EIF4A3 (P38919; experimental; PMID:16170325, PMID:17375189, PMID:22961380); IGHMBP2 (P38935; experimental; PMID:19158098, PMID:30218034); CCT6A (P40227; curator inference; PMID:35449234, PMID:36493755, PMID:37193829); MTREX (P42285; physiological direction left-to-right; experimental; PMID:29844170, PMID:29906447); HELZ (P42694; physiological direction left-to-right; curator inference); RECQL (P46063; physiological direction left-to-right; experimental; PMID:35025765, PMID:7527136, PMID:8056767); ATRX (P46100; experimental; PMID:12953102); NSF (P46459); CCT5 (P48643; experimental; PMID:23612981); CCT3 (P49368; curator inference; PMID:35449234, PMID:36493755, PMID:37193829); MCM2 (P49736; physiological direction left-to-right; experimental; PMID:32453425); ENTPD1 (P49961; physiological direction left-to-right; experimental; PMID:8529670, PMID:8626624, PMID:8955160, PMID:8996251, PMID:10636909); CCT8 (P50990; curator inference; PMID:35449234, PMID:36493755, PMID:37193829); CCT4 (P50991; experimental; PMID:23612981); DNA2 (P51530; experimental; PMID:16595800, PMID:20019387); SMARCA2 (P51531; physiological direction left-to-right; experimental; PMID:30339381); SMARCA4 (P51532; physiological direction left-to-right; experimental; PMID:30339381); BLM (P54132; experimental; PMID:24816114, PMID:25901030, PMID:9388193); PMS2 (P54278; physiological direction left-to-right; experimental; PMID:11574484, PMID:30653781); VCP (P55072; experimental; PMID:26471729); ACTB (P60709; experimental; PMID:25255767); EIF4A1 (P60842); ABCE1 (P61221; experimental; PMID:20122402); ACTA2 (P62736; by similarity); ACTG1 (P63261; by similarity); ACTG2 (P63267; by similarity); ACTC1 (P68032; by similarity); ACTA1 (P68133; by similarity); ABCA4 (P78363; experimental; PMID:29847635, PMID:33375396, PMID:33605212, PMID:39128720); CCT2 (P78371; curator inference; PMID:35449234, PMID:36493755, PMID:37193829); ERCC6 (Q03468; experimental; PMID:16246722, PMID:9565609); RAD51 (Q06609; physiological direction left-to-right; experimental; PMID:15226506, PMID:19303847); DHX9 (Q08211; experimental; PMID:11416126, PMID:1537828, PMID:20510246, PMID:20669935, PMID:24049074, PMID:25062910, PMID:8690889); CHD3 (Q12873; experimental; PMID:28977666, PMID:30397230); DDX10 (Q13206); G3BP1 (Q13283; experimental; PMID:9889278); PEX6 (Q13608; physiological direction left-to-right; experimental; PMID:16854980); DDX39B (Q13838; experimental; PMID:17984224); DHX34 (Q14147); WRN (Q14191; experimental; PMID:16622405, PMID:9224595, PMID:9288107, PMID:9611231); EIF4A2 (Q14240); HLTF (Q14527; physiological direction left-to-right; experimental; PMID:1994885, PMID:26051180); DHX8 (Q14562; by similarity); DMC1 (Q14565; physiological direction left-to-right; experimental; PMID:15164066); MCM6 (Q14566; physiological direction left-to-right; experimental; PMID:25661590); CHD4 (Q14839; experimental; PMID:28977666); SKIC2 (Q15477; experimental; PMID:35120588, PMID:7610041); ERCC6L (Q2NKX8; experimental; PMID:23973328, PMID:28977671); CHD9 (Q3L8U1; experimental; PMID:16095617); ATP13A5 (Q4VNC0); ATP13A4 (Q4VNC1); TDRD12 (Q587J7); ZRANB3 (Q5FWF4; physiological direction left-to-right; experimental; PMID:21078962, PMID:22704558, PMID:22705370, PMID:28621305); DDX60L (Q5H9U9); ENTPD8 (Q5MY95; physiological direction left-to-right; experimental; PMID:16752921, PMID:17095758, PMID:17603550); DDX59 (Q5T1V6); RNF213 (Q63HN8; physiological direction left-to-right; experimental; PMID:21799892, PMID:39375464, PMID:24658080, PMID:26126547); SWSAP1 (Q6NVH7; experimental; PMID:21965664, PMID:34253720, PMID:40345587); DHX57 (Q6P158); FIGNL1 (Q6PIW4; experimental; PMID:37515771, PMID:39636933, PMID:41166468); ATAD2 (Q6PL18); SRCAP (Q6ZRS2; physiological direction left-to-right; experimental; PMID:10347196); DDX46 (Q7L014); DHX30 (Q7L2E3; experimental; PMID:29100085); DHX32 (Q7L7V1); SETX (Q7Z333; experimental; PMID:36864660); DHX29 (Q7Z478; by sequence model); DDX53 (Q86TM3); CHD1L (Q86WJ1; physiological direction left-to-right; experimental; PMID:29220652, PMID:29220653, PMID:34486521); DDX42 (Q86XP3; experimental; PMID:16397294); ZGRF1 (Q86YA3; experimental; PMID:32640219); NAV2 (Q8IVL1; experimental; PMID:12214280); DHX40 (Q8IX18); RHOT2 (Q8IXI1; physiological direction left-to-right; experimental; PMID:30513825); RHOT1 (Q8IXI2; physiological direction left-to-right; experimental; PMID:30513825); DDX60 (Q8IY21); DHX37 (Q8IY37; experimental; PMID:30582406); SUPV3L1 (Q8IYB8; experimental; PMID:12466530); FANCM (Q8IYD8; experimental; PMID:16116422, PMID:17289582, PMID:19423727, PMID:20347429); ASCC3 (Q8N3C0; curator inference; PMID:22055184); DDX51 (Q8N8A6); AFG2A (Q8NB90; physiological direction left-to-right; experimental; PMID:38554706); TDRD9 (Q8NDG6; by similarity); MYO3A (Q8NEV4; experimental; PMID:34788109); FBH1 (Q8NFZ0; experimental; PMID:11956208, PMID:23393192); HELB (Q8NG08; experimental; PMID:12181327, PMID:25617833); DDX55 (Q8NHQ9; curator inference; PMID:33048000); CHD6 (Q8TD26; experimental; PMID:17027977, PMID:28533432); DDX54 (Q8TDD1); HELQ (Q8TDG4; experimental; PMID:11751861, PMID:34316696, PMID:34937945); CHD5 (Q8TDI0; by similarity); SMPDL3A (Q92484; physiological direction left-to-right; experimental; PMID:25288789, PMID:26783088, PMID:28104755, PMID:37890481); DDX1 (Q92499; physiological direction left-to-right; experimental; PMID:21589879); CCT6B (Q92526; by similarity); DHX38 (Q92620); RAD54L (Q92698; physiological direction left-to-right; experimental; PMID:11884632, PMID:9774452); DDX17 (Q92841; experimental; PMID:8871553); RAD50 (Q92878; experimental; PMID:27889449, PMID:9651580, PMID:15790808); UPF1 (Q92900; experimental; PMID:10999600, PMID:21145460, PMID:30218034); DHX58 (Q96C10; physiological direction left-to-right; experimental; PMID:19211564, PMID:19403670); DDX11 (Q96FC9; experimental; PMID:10648783, PMID:18499658, PMID:22102414, PMID:26089203, PMID:27477908); DDX27 (Q96GQ7); NLRP3 (Q96P20; physiological direction left-to-right; experimental; PMID:17483456, PMID:31086327, PMID:31086329); TWNK (Q96RR1; experimental; PMID:12975372, PMID:17324440, PMID:18039713, PMID:18971204, PMID:22383523, PMID:25824949, PMID:27226550, PMID:35914129); WRNIP1 (Q96S55; experimental; PMID:15670210); YME1L1 (Q96TA2; physiological direction left-to-right; experimental; PMID:27786171); CCT7 (Q99832; curator inference; PMID:35449234, PMID:36493755, PMID:37193829); DDX50 (Q9BQ39; experimental; PMID:12027455); RIOK1 (Q9BRS2; by similarity); NTPCR (Q9BSD7; physiological direction left-to-right; experimental; PMID:17291528); DDX23 (Q9BUQ8; curator inference); AFG2B (Q9BVQ7; physiological direction left-to-right; curator inference; PMID:38554706); BRIP1 (Q9BX63; experimental; PMID:14983014, PMID:20639400, PMID:36608669); IFIH1 (Q9BYX4; physiological direction left-to-right; experimental; PMID:19211564, PMID:22160685); NLRP1 (Q9C000; physiological direction left-to-right; experimental; PMID:33243852); DDX24 (Q9GZR7); CLPB (Q9H078; experimental; PMID:25597510, PMID:35247700, PMID:36170828, PMID:36745679); DDX47 (Q9H0S4); DHX36 (Q9H2U1; experimental; PMID:16150737, PMID:18842585, PMID:21586581, PMID:21846770, PMID:25579584); SMARCAD1 (Q9H4L7; physiological direction left-to-right; experimental; PMID:21820097, PMID:22960744); DHX35 (Q9H5Z1); PIF1 (Q9H611; experimental; PMID:16522649, PMID:17827721, PMID:18835853, PMID:19700773, PMID:20524933); DHX33 (Q9H6R0); YTHDC2 (Q9H6S0; experimental; PMID:29033321); DDX31 (Q9H8H2; physiological direction left-to-right; by similarity); PAAT (Q9H8K7; physiological direction left-to-right; experimental; PMID:25063848); CHD8 (Q9HCK8; experimental; PMID:18378692, PMID:28533432); DDX4 (Q9NQI0; by similarity); DDX21 (Q9NR30; physiological direction left-to-right; experimental; PMID:28790157, PMID:9461305); HELLS (Q9NRZ9; physiological direction left-to-right; by similarity); DDX28 (Q9NUL7); DDX19A (Q9NUU7; by similarity); ATAD3A (Q9NVI7; physiological direction left-to-right; experimental; PMID:20154147, PMID:39116259); DDX18 (Q9NVP1); MCM9 (Q9NXL9; experimental; PMID:37309874, PMID:26215093); DDX43 (Q9NXZ2); DDX56 (Q9NY93); RTEL1 (Q9NZ71; experimental; PMID:18957201); SMARCAL1 (Q9NZC9; physiological direction left-to-right; experimental; PMID:18805831); CHD7 (Q9P2D1; experimental; PMID:28533432); ZNFX1 (Q9P2E3; physiological direction left-to-right; experimental; PMID:33876776); DDX20 (Q9UHI6; physiological direction left-to-right; experimental; PMID:10383418, PMID:20510246); DDX25 (Q9UHL0); MCM8 (Q9UJA3; experimental; PMID:37309874, PMID:26215093); DDX41 (Q9UJV9; experimental; PMID:35613581); INO80 (Q9ULG1; experimental; PMID:16298340, PMID:21303910); DDX19B (Q9UMR2; experimental; PMID:10428971); VPS4A (Q9UN37; by similarity); TTF2 (Q9UNY4; physiological direction left-to-right; experimental; PMID:9748214); SPG7 (Q9UQ90; physiological direction left-to-right; by similarity); RUVBL2 (Q9Y230; physiological direction left-to-right; experimental; PMID:10428817, PMID:17157868); RUVBL1 (Q9Y265; physiological direction left-to-right; experimental; PMID:17157868); BCS1L (Q9Y276; physiological direction left-to-right; by similarity); DDX52 (Q9Y2R4); AK6 (Q9Y3D8; by sequence model); KIF3A (Q9Y496; by similarity); RAD54L2 (Q9Y4B4; by similarity); MYO5A (Q9Y4I1; physiological direction left-to-right; experimental; PMID:10448864); AFG3L2 (Q9Y4W6; physiological direction left-to-right; experimental; PMID:19748354); ENTPD2 (Q9Y5L3; physiological direction left-to-right; experimental; PMID:10510450, PMID:12888562, PMID:16101300, PMID:18404504); RAD54B (Q9Y620; physiological direction left-to-right; experimental; PMID:11884632, PMID:16428451); DDX49 (Q9Y6V7; experimental; PMID:29618122); MORC2 (Q9Y6X9; physiological direction left-to-right; experimental; PMID:23260667, PMID:28581500, PMID:29440755, PMID:40593625)
- Human papillomavirus type 6b: E1 (P03113; experimental; PMID:8290339)
- Human parvovirus B19 (strain HV) (HPV B19): NS1 (Q9PZT1; experimental; PMID:11853402)
- Japanese encephalitis virus (strain SA-14) (JEV): (P27395; experimental; PMID:18201743)
- Kineococcus radiotolerans (strain ATCC BAA-149 / DSM 14245 / SRS30216): XPB (A6WE36; experimental; PMID:19199647)
- Klebsiella michiganensis (strain ATCC 8724 / DSM 4798 / JCM 20051 / NBRC 3318 / NRRL B-199 / KCTC 1686 / BUCSAV 143 / CCM 1901): ddrA (O68195; experimental; PMID:10529189, PMID:21040475); ddrB (O68196; experimental; PMID:10529189, PMID:21040475)

Enzyme classification: EC 3.6.4.10, non-chaperonin molecular chaperone ATPase; EC 3.6.4.12, DNA helicase; EC 3.6.4.13, RNA helicase; EC 3.6.4.6, vesicle-fusing ATPase; EC 3.6.4.7, peroxisome-assembly ATPase; EC 5.6.2.3, DNA 5'-3' helicase; EC 5.6.2.4, DNA 3'-5' helicase; EC 5.6.2.5, RNA 5'-3' helicase; EC 5.6.2.6, RNA 3'-5' helicase
Gene Ontology function: GO:0016887 ATP hydrolysis activity
Cross-references: EcoCyc ATPASE-RXN; MetaCyc ATPASE-RXN; KEGG R00086
Comment: Possibly: RHEA:13065 part of RHEA:20988
Rhea entry RHEA:13065. (part 1 of 7)
